RME1 (SGD:S000003276)
Organism: Saccharomyces cerevisiae S288C
Type: Gene Ontology causal activity model

Annotated activities:
- RME1 has DNA-binding transcription factor activity, RNA polymerase II-specific [mutant phenotype: PMID 8339935]
- RME1 has RNA polymerase II cis-regulatory region sequence-specific DNA binding [direct assay: PMID 9580682]
- RME1 acts in negative regulation of transcription by RNA polymerase II [direct assay: PMID 9580682]
- RME1 acts in positive regulation of transcription by RNA polymerase II (part of positive regulation of invasive growth in response to glucose limitation) [direct assay: PMID 14668363]
- RME1 acts in positive regulation of transcription by RNA polymerase II (part of G1/S transition of mitotic cell cycle) [direct assay: PMID 11713667]
- RME1 acts in negative regulation of transcription by RNA polymerase II (part of meiotic cell cycle) [mutant phenotype: PMID 8339935]
- RME1 acts in positive regulation of transcription by RNA polymerase II [direct assay: PMID 12006664]
- RME1 acts in negative regulation of meiotic nuclear division [mutant phenotype: PMID 3513021]
- RME1 has zinc ion binding [automatically integrated combinatorial: PMID 30358795]
Other statements:
- RME1 (located in cytoplasm) [high throughput direct assay: PMID 22842922]
- RME1 (located in nucleus) [direct assay: PMID 11713667]